SynGO synapse annotation of Cnr2
Organism: Mus musculus
Type: Gene Ontology causal activity model
Rationale: Figure 5: The mixed CBR agonists 2-AG and WIN,55212-2 (WIN) as well as the CB2R-specific agonist HU-308 (HU) all strongly hyperpolarized CA3 PCs in WT mice. Specificity of targeting CB2R was validated with CB2R-/- mice. Neither of the drugs led to a hyperpolarization in these animals, strongly arguing for a purely CB2R-dependent mechanism (Figures 5D-5F). Figure 6: "As CBRs are G protein-coupled receptors (GPCRs), we confirmed that the hyperpolarization is mediated by a G protein-dependent cascade by performing experiments with 0.5 mM GDPβS, a non-hydrolyzable GDP analog that blocks G protein-coupled activity. The inclusion of GDPβS into the pipette abolished the pharmacologically induced hyperpolarization within the manipulated neuron (Figures 6A and 6B), supporting the idea of a cell-intrinsic, G protein-dependent mechanism." "Highlights - CB2Rs are expressed in hippocampal principal neurons - CB2Rs mediate a cell type-specific self-inhibitory plasticity in CA3/CA2 PCs - CB2Rs reduce the spike probability of CA3 PCs and alter gamma oscillations in vivo - CB2Rs act complementary to presynaptic CB1Rs". Experimental description: Results: "The mixed CBR agonists 2-AG and WIN,55212-2 (WIN) as well as the CB2R-specific agonist HU-308 (HU) all strongly hyperpolarized CA3 PCs in WT mice (Figures 5A-5C, 5E, and 5F)."
Gene products: Cnr2

Annotated activities:
1. activity of Cnr2 [electrophysiology assay, pharmacological assay: PMID 27133464]
   part of: trans-synaptic signaling by endocannabinoid, modulating synaptic transmission (occurs in hippocampal formation) [PMID 27133464]